MNXR132188: cyclomaltodextrin glucanotransferase

Reaction: alpha-maltotriose (MNXM1104527) + 4-Nitrophenyl-alpha-D-maltoheptaoside-4,6-O-ethylidene (MNXM162906) = ethanol (MNXM1108092) + 4-Nitrophenyl-maltodextrin (MNXM163200)
Not balanced or not checked.
EC numbers: 2.4.1.19 (cyclomaltodextrin glucanotransferase)

The same reaction in each source database:
- SABIO-RK 13630: Maltotriose + 4-Nitrophenyl-alpha-D-maltoheptaoside-4,6-O-ethylidene = Ethanol + 4-Nitrophenyl-maltodextrin
